NR2C1 (nuclear receptor subfamily 2 group C member 1)
Homo sapiens, OmniPath curated transcription factor targets

Targets, with the resources that list them (1):
- EPO (erythropoietin): CollecTRI, DoRothEA, ExTRI, HTRI, HTRIdb; PMID 7891708, 8626614
